# The Putative Undecaprenyl-phosphate N-Acetylglucosaminyl Transferase (MurG) Family (TC 9.B.146)

Transporter Classification Database family. Class 9: Incompletely Characterized Transport Systems; subclass 9.B: Putative transport proteins. 8 transport systems.

9.B.146.1.1  Undecaprenyl-phosphate N-acetylglucosaminyl transferase, MurG. 532 aas and 11 - 12 putative TMSs.
  Example: MurG of Rhodopirellula baltica [Planctomycetes]
  Protein: Q7UQ81 - Putative undecaprenyl-phosphate N-acetylglucosaminyltransferase - Rhodopirellula baltica (strain SH1) - 11 TMS

9.B.146.1.2  Glycosyltransferase of 320 aas and 11 putative TMSs
  Example: Glycosyltransferase of Arcobacter butzleri [Proteobacteria]
  Protein: G2HLY8 - Glycosyltransferase - Arcobacter butzleri ED-1 - 11 TMS

9.B.146.1.3  Uncharacterized protein of 368 aas and 10 TMSs
  Example: UP of Leptospira interrogans [Spirochaetes]
  Protein: mraY (Q8F4J3) - Phospho-N-acetylmuramoyl-pentapeptide-transferase - Leptospira interrogans serogroup Icterohaemorrhagiae serovar Lai (strain 56601) - 10 TMS - Cell inner membrane / Multi-pass membrane protein

9.B.146.1.4  Putative UTP:N-acetylglucosaminyl transferase of 370 aas and 11 TMSs.
  Example: Transferase of Bacteroides coprophilus [Bacteroidetes]
  Protein: R6S968 - Uncharacterized protein - Bacteroides coprophilus CAG:333 - 11 TMS

9.B.146.1.5  Algae (red)
  Example: Transferase of Galdieria sulphuraria
  Protein: Gasu_28560 (M2X0J8) - UDP-N-acetylglucosamine--dolichyl-phosphateN-acetylglucosaminephosphotransferase - Galdieria sulphuraria (Red alga) - 12 TMS

9.B.146.1.6  Phospho-N-acetylmuramoyl-pentapeptide-transferase of 360 aas and 10 TMSs, MraY
  Example: MraY of E. coli
  Protein: mraY (P0A6W3) - Phospho-N-acetylmuramoyl-pentapeptide-transferase - Escherichia coli (strain K12) - 10 TMS - Cell inner membrane / Multi-pass membrane protein

9.B.146.1.7  Undecaprenyl-phosphate alpha-N-acetylglucosaminyl 1-phosphate transferase, WecA of 367 aas and 11 TMSs.
  Example: WecA of E. coli
  Protein: wecA (P0AC78) - Undecaprenyl-phosphate alpha-N-acetylglucosaminyl 1-phosphate transferase - Escherichia coli (strain K12) - 11 TMS - Cell inner membrane / Multi-pass membrane protein

9.B.146.1.8  Putative glycosyl transferase (GT) family protein of 362 aas and 11 - 12 TMSs.
  Example: GT of Candidatus Peribacter riflensis
  Protein: ALM14264 - ALM14264.1 UDP-N-acetylglucosamine:undecaprenyl-P N-acetylglucosaminyl 1-P transferase - Candidatus Peribacter riflensis - 11 TMS